A compound

Properties
- Formula: C19H30O2
- Exact mass: 290.2246
- Mol weight: 290.44

This compound is 5-Androstene-3beta,16beta-diol.
KEGG compound C15442

Cross-references
- PubChem: 17396439
- ChEBI: 79940
- NIKKAJI: J2.794.465E
